# ems (empty spiracles)

Organism: Drosophila melanogaster
Source: DroID transcription factor to gene interactions

Targets from REDfly-18-JAN-11 (2):
- ems (empty spiracles)
- rpr (reaper)
